VGLL3 (vestigial like family member 3)
Homo sapiens, CollecTRI2

Regulator class: candidate transcription cofactor
Content: signed links from curated resources and from text mining of abstracts (ExTRI2); counts in brackets are statements of an increase or a decrease

Activated targets (18):
- AMOTL2 (angiomotin like 2): ExTRI2 (2 up, 0 down); PMID 32385107, 35941675
- CD274 (CD274 molecule): ExTRI2 (4 up, 0 down); PMID 35922063
- DLX5 (distal-less homeobox 5): ExTRI2; PMID 35750933
- GART (phosphoribosylglycinamide formyltransferase, phosphoribosylglycinamide synthetase, phosphoribosylaminoimidazole synthetase): ExTRI2 (4 up, 0 down); PMID 35434822
- HMGA2 (high mobility group AT-hook 2): ExTRI2 (2 up, 0 down); PMID 35366053
- IFNB1 (interferon beta 1): ExTRI2 (2 up, 0 down); PMID 35941675
- IL17C (interleukin 17C): ExTRI2; PMID 32803756
- IL1A (interleukin 1 alpha): ExTRI2 (3 up, 0 down); PMID 34679187
- IRF3 (interferon regulatory factor 3): ExTRI2; PMID 35941675
- LATS2 (large tumor suppressor kinase 2): ExTRI2 (2 up, 0 down); PMID 32385107
- PDCD1LG2 (programmed cell death 1 ligand 2): ExTRI2; PMID 35922063
- PPARGC1A (PPARG coactivator 1 alpha): ExTRI2 (2 up, 0 down); PMID 37262950
- RUNX2 (RUNX family transcription factor 2): ExTRI2; PMID 35750933
- SNAI1 (snail family transcriptional repressor 1): ExTRI2; PMID 35366053
- SOX4 (SRY-box transcription factor 4): ExTRI2; PMID 36347861
- SP7 (Sp7 transcription factor): ExTRI2; PMID 35750933
- TGFB3 (transforming growth factor beta 3): ExTRI2; PMID 36046460
- TP53 (tumor protein p53): ExTRI2; PMID 32803756

Repressed targets (4):
- CDH1 (cadherin 1): ExTRI2; PMID 35366053
- ESR1 (estrogen receptor 1): ExTRI2; PMID 35217640
- WWTR1 (WW domain containing transcription regulator 1): ExTRI2; PMID 35941675
- YAP1 (Yes1 associated transcriptional regulator): ExTRI2; PMID 32385107

Targets with no sign in the literature, given a positive sign by the database's default rules (5):
- MYF5 (myogenic factor 5): ExTRI2; PMID 31138678
- ITGA5 (integrin subunit alpha 5): ExTRI2; PMID 32814879
- PITX3 (paired like homeodomain 3): ExTRI2; PMID 31138678
- ZNF436 (zinc finger protein 436): ExTRI2; PMID 35366053
- PITX2 (paired like homeodomain 2): ExTRI2; PMID 31138678
